Comparison of typical mammalian cell citrate metabolism and the metabolic pathway for net citrate production
The Important Role of Osteoblasts and Citrate Production in Bone Formation: “Osteoblast Citration” as a New Concept for an Old Relationship. Leslie C. Costello, et al. Open Bone J. ;4:10.2174/1876525401204010027. PMC3815682, F1

Comparison of typical mammalian cell citrate metabolism and the metabolic pathway for net citrate production. Green highlighting represents important changes associated with net citrate production.

Candidate Homo sapiens genes, from OCR of the figure and alias matching: CS, MAL, CIT
